Organism: Dictyostelium discoideum (Social amoeba)

Sub-pathway: AMP from adenine
Step 1 of 1: Probable adenine phosphoribosyltransferase, gene aprt, UniProt Q55C82, EC 2.4.2.7
  AMP + diphosphate = 5-phospho-alpha-D-ribose 1-diphosphate + adenine [RHEA:16609]
  Location: Cytoplasm
  Function: Catalyzes a salvage reaction resulting in the formation of AMP, that is energically less costly than de novo synthesis.

Sub-pathway: AMP from adenosine
Step 1 of 1: Adenosine kinase, gene adk, UniProt Q54MB5, EC 2.7.1.20
  adenosine + ATP = AMP + ADP + H(+) [RHEA:20824]
  Cofactors: Mg(2+)
  Function: ATP dependent phosphorylation of adenosine and other related nucleoside analogs to monophosphate derivatives.
  Evidence for the pathway: by similarity

Pathway: AMP biosynthesis via salvage pathway (purine metabolism) in Dictyostelium discoideum (Social amoeba).
